MIR141 (microRNA 141)
Signalling relations curated in SPIKE. Organism: Homo sapiens.

Member of: mir-8 (family)
Downstream: MIR141 inhibits (-) ERBIN. Luciferase activity assay [Hyun 2009, PMID 20005803]
Downstream: MIR141 inhibits (-) ELMO2. Luciferase activity assay [Hyun 2009, PMID 20005803]
Downstream: MIR141 inhibits (-) WDR37. Luciferase activity assay [Hyun 2009, PMID 20005803]
Downstream: MIR141 inhibits (-) KLHL20. Luciferase activity assay [Hyun 2009, PMID 20005803]
Downstream: MIR141 inhibits (-) ZEB2. Luciferase activity assay [Hu 2010, PMID 19830559]
Downstream: MIR141 inhibits (-) BAP1. Luciferase activity assay [Hyun 2009, PMID 20005803]
Downstream: MIR141 inhibits (-) PTPRD. Luciferase activity assay [Hyun 2009, PMID 20005803]
Downstream: MIR141 inhibits (-) MAP2K4. Western blot [Marasa 2009, PMID 19861690]
Downstream: MIR141 inhibits (-) TGFB2. activity assay [Burk 2008, PMID 18483486]